# conserved hypothetical protein (PA3969)

Organism: Pseudomonas aeruginosa PAO1
Location: Unknown
Specific function: zinc ion binding, N-acylphosphatidylethanolamine-specific phospholipase D activity